PCA 4248
Canis lupus familiaris, Comparative Toxicogenomics Database, MeSH C066024

Effects on cell and tissue processes:
- PCA 4248 inhibits the reaction [edelfosine affects cellular calcium ion homeostasis], in Madin Darby Canine Kidney Cells (PMID 10455302)
